MNXR188936: Triiodothyronine Sulfotransferase

Reaction: 3,3',5-triiodo-L-thyronine + 3'-phosphoadenylyl sulfate = adenosine 3',5'-bisphosphate + H(+) + 3,3',5-triiodo-L-thyronine sulfate
Mass and charge balanced.
EC numbers: 2.8.2.1 (aryl sulfotransferase)

The same reaction in each source database:
- BiGG TRIODTHYSULT (Triiodothyronine Sulfotransferase): H+ + Adenosine 3',5'-bisphosphate + Triiodothyronine sulfate = 3'-Phosphoadenylyl sulfate + Triiodothyronine
- MetaCyc RXN-10615: 3,5,3'-triiodo-L-thyronine + 3'-phosphoadenylyl-sulfate => adenosine 3',5'-bisphosphate + H+ + triiodothyronine sulfate
- Rhea 67876: 3,3',5-triiodo-L-thyronine + 3'-phosphoadenylyl sulfate = 3,3',5-triiodo-L-thyronine sulfate + adenosine 3',5'-bisphosphate + H(+)
- ModelSEED rxn20974 (RXN-10615.c): 3-phosphoadenylylsulfate + T3 = Adenosine 3-5-bisphosphate + H+ + (2S)-2-amino-3-{3,5-diiodo-4-[3-iodo-4-(sulfooxy)phenoxy]phenyl}propanoic acid
- VMH TRIODTHYSULT: Phosphoadenosine phosphosulfate + 3,3,5-triiodo-L-thyronine => h + adenosine 3,5-bismonophosphate(4-) + Triiodothyronine sulfate
